4-(5-benzo(1,3)dioxol-5-yl-4-pyridin-2-yl-1H-imidazol-2-yl)benzamide (part 43 of 119)
Homo sapiens, Comparative Toxicogenomics Database, MeSH C459179

- [NOG protein co-treated with Vorinostat co-treated with dorsomorphin co-treated with 4-(5-benzo(1,3)dioxol-5-yl-4-pyridin-2-yl-1H-imidazol-2-yl)benzamide] results in increased expression of FLT1 mRNA (PMID 27188386)
- [NOG protein co-treated with Phenylmercuric Acetate co-treated with dorsomorphin co-treated with 4-(5-benzo(1,3)dioxol-5-yl-4-pyridin-2-yl-1H-imidazol-2-yl)benzamide] results in decreased expression of FLVCR1-DT mRNA (PMID 27188386)
- [NOG protein co-treated with Vorinostat co-treated with dorsomorphin co-treated with 4-(5-benzo(1,3)dioxol-5-yl-4-pyridin-2-yl-1H-imidazol-2-yl)benzamide] results in increased expression of FLVCR2 mRNA (PMID 27188386)
- [NOG protein co-treated with trichostatin A co-treated with dorsomorphin co-treated with 4-(5-benzo(1,3)dioxol-5-yl-4-pyridin-2-yl-1H-imidazol-2-yl)benzamide] results in decreased expression of FMC1 mRNA (PMID 27188386)
- [NOG protein co-treated with trichostatin A co-treated with dorsomorphin co-treated with 4-(5-benzo(1,3)dioxol-5-yl-4-pyridin-2-yl-1H-imidazol-2-yl)benzamide] results in decreased expression of FMN2 mRNA (PMID 27188386)
- [NOG protein co-treated with Vorinostat co-treated with dorsomorphin co-treated with 4-(5-benzo(1,3)dioxol-5-yl-4-pyridin-2-yl-1H-imidazol-2-yl)benzamide] results in decreased expression of FMN2 mRNA (PMID 27188386)
- [NOG protein co-treated with trichostatin A co-treated with dorsomorphin co-treated with 4-(5-benzo(1,3)dioxol-5-yl-4-pyridin-2-yl-1H-imidazol-2-yl)benzamide] results in decreased expression of FMNL2 mRNA (PMID 27188386)
- [NOG protein co-treated with trichostatin A co-treated with dorsomorphin co-treated with 4-(5-benzo(1,3)dioxol-5-yl-4-pyridin-2-yl-1H-imidazol-2-yl)benzamide] results in increased expression of FMO1 mRNA (PMID 27188386)
- [NOG protein co-treated with Valproic Acid co-treated with dorsomorphin co-treated with 4-(5-benzo(1,3)dioxol-5-yl-4-pyridin-2-yl-1H-imidazol-2-yl)benzamide] results in increased expression of FMO1 mRNA (PMID 27188386)
- [NOG protein co-treated with Valproic Acid co-treated with dorsomorphin co-treated with 4-(5-benzo(1,3)dioxol-5-yl-4-pyridin-2-yl-1H-imidazol-2-yl)benzamide] results in increased expression of FMOD mRNA (PMID 27188386)
- 4-(5-benzo(1,3)dioxol-5-yl-4-pyridin-2-yl-1H-imidazol-2-yl)benzamide inhibits the reaction [nickel monoxide results in increased expression of FN1 protein] (PMID 33547861)
- 4-(5-benzo(1,3)dioxol-5-yl-4-pyridin-2-yl-1H-imidazol-2-yl)benzamide inhibits the reaction [TGFB1 protein results in increased expression of FN1 protein] (PMID 28871336)
- 4-(5-benzo(1,3)dioxol-5-yl-4-pyridin-2-yl-1H-imidazol-2-yl)benzamide inhibits the reaction [Zoledronic Acid results in increased expression of FN1 protein] (PMID 28871336)
- [NOG protein co-treated with mercuric bromide co-treated with dorsomorphin co-treated with 4-(5-benzo(1,3)dioxol-5-yl-4-pyridin-2-yl-1H-imidazol-2-yl)benzamide] results in increased expression of FN1 mRNA (PMID 27188386)
- [NOG protein co-treated with methylmercuric chloride co-treated with dorsomorphin co-treated with 4-(5-benzo(1,3)dioxol-5-yl-4-pyridin-2-yl-1H-imidazol-2-yl)benzamide] results in increased expression of FN1 mRNA (PMID 27188386)
- [NOG protein co-treated with Phenylmercuric Acetate co-treated with dorsomorphin co-treated with 4-(5-benzo(1,3)dioxol-5-yl-4-pyridin-2-yl-1H-imidazol-2-yl)benzamide] results in increased expression of FN1 mRNA (PMID 27188386)
- [NOG protein co-treated with trichostatin A co-treated with dorsomorphin co-treated with 4-(5-benzo(1,3)dioxol-5-yl-4-pyridin-2-yl-1H-imidazol-2-yl)benzamide] results in increased expression of FN1 mRNA (PMID 27188386)
- [NOG protein co-treated with Valproic Acid co-treated with dorsomorphin co-treated with 4-(5-benzo(1,3)dioxol-5-yl-4-pyridin-2-yl-1H-imidazol-2-yl)benzamide] results in increased expression of FN1 mRNA (PMID 27188386)
- [NOG protein co-treated with Phenylmercuric Acetate co-treated with dorsomorphin co-treated with 4-(5-benzo(1,3)dioxol-5-yl-4-pyridin-2-yl-1H-imidazol-2-yl)benzamide] results in increased expression of FNBP1 mRNA (PMID 27188386)
- [NOG protein co-treated with entinostat co-treated with dorsomorphin co-treated with 4-(5-benzo(1,3)dioxol-5-yl-4-pyridin-2-yl-1H-imidazol-2-yl)benzamide] results in increased expression of FNDC1 mRNA (PMID 27188386)
- [NOG protein co-treated with Phenylmercuric Acetate co-treated with dorsomorphin co-treated with 4-(5-benzo(1,3)dioxol-5-yl-4-pyridin-2-yl-1H-imidazol-2-yl)benzamide] results in increased expression of FNDC1 mRNA (PMID 27188386)
- [NOG protein co-treated with Valproic Acid co-treated with dorsomorphin co-treated with 4-(5-benzo(1,3)dioxol-5-yl-4-pyridin-2-yl-1H-imidazol-2-yl)benzamide] results in increased expression of FNDC1 mRNA (PMID 27188386)
- [NOG protein co-treated with Phenylmercuric Acetate co-treated with dorsomorphin co-treated with 4-(5-benzo(1,3)dioxol-5-yl-4-pyridin-2-yl-1H-imidazol-2-yl)benzamide] results in decreased expression of FNDC11 mRNA (PMID 27188386)
- [NOG protein co-treated with Valproic Acid co-treated with dorsomorphin co-treated with 4-(5-benzo(1,3)dioxol-5-yl-4-pyridin-2-yl-1H-imidazol-2-yl)benzamide] results in decreased expression of FNDC11 mRNA (PMID 27188386)
- [NOG protein co-treated with trichostatin A co-treated with dorsomorphin co-treated with 4-(5-benzo(1,3)dioxol-5-yl-4-pyridin-2-yl-1H-imidazol-2-yl)benzamide] results in decreased expression of FNDC3A mRNA (PMID 27188386)
- [NOG protein co-treated with Valproic Acid co-treated with dorsomorphin co-treated with 4-(5-benzo(1,3)dioxol-5-yl-4-pyridin-2-yl-1H-imidazol-2-yl)benzamide] results in decreased expression of FNDC3A mRNA (PMID 27188386)
- [NOG protein co-treated with mercuric bromide co-treated with dorsomorphin co-treated with 4-(5-benzo(1,3)dioxol-5-yl-4-pyridin-2-yl-1H-imidazol-2-yl)benzamide] results in decreased expression of FNDC4 mRNA (PMID 27188386)
- [NOG protein co-treated with mercuric bromide co-treated with dorsomorphin co-treated with 4-(5-benzo(1,3)dioxol-5-yl-4-pyridin-2-yl-1H-imidazol-2-yl)benzamide] results in decreased expression of FNDC5 mRNA (PMID 27188386)
- [NOG protein co-treated with Panobinostat co-treated with dorsomorphin co-treated with 4-(5-benzo(1,3)dioxol-5-yl-4-pyridin-2-yl-1H-imidazol-2-yl)benzamide] results in decreased expression of FNDC5 mRNA (PMID 27188386)
- [NOG protein co-treated with Phenylmercuric Acetate co-treated with dorsomorphin co-treated with 4-(5-benzo(1,3)dioxol-5-yl-4-pyridin-2-yl-1H-imidazol-2-yl)benzamide] results in decreased expression of FNDC5 mRNA (PMID 27188386)
- [NOG protein co-treated with trichostatin A co-treated with dorsomorphin co-treated with 4-(5-benzo(1,3)dioxol-5-yl-4-pyridin-2-yl-1H-imidazol-2-yl)benzamide] results in decreased expression of FNDC5 mRNA (PMID 27188386)
- [NOG protein co-treated with Valproic Acid co-treated with dorsomorphin co-treated with 4-(5-benzo(1,3)dioxol-5-yl-4-pyridin-2-yl-1H-imidazol-2-yl)benzamide] results in decreased expression of FNDC5 mRNA (PMID 27188386)
- [NOG protein co-treated with Vorinostat co-treated with dorsomorphin co-treated with 4-(5-benzo(1,3)dioxol-5-yl-4-pyridin-2-yl-1H-imidazol-2-yl)benzamide] results in decreased expression of FNDC5 mRNA (PMID 27188386)
- [NOG protein co-treated with Phenylmercuric Acetate co-treated with dorsomorphin co-treated with 4-(5-benzo(1,3)dioxol-5-yl-4-pyridin-2-yl-1H-imidazol-2-yl)benzamide] results in increased expression of FNIP1 mRNA (PMID 27188386)
- [NOG protein co-treated with trichostatin A co-treated with dorsomorphin co-treated with 4-(5-benzo(1,3)dioxol-5-yl-4-pyridin-2-yl-1H-imidazol-2-yl)benzamide] results in increased expression of FNIP2 mRNA (PMID 27188386)
- [NOG protein co-treated with Valproic Acid co-treated with dorsomorphin co-treated with 4-(5-benzo(1,3)dioxol-5-yl-4-pyridin-2-yl-1H-imidazol-2-yl)benzamide] results in increased expression of FNIP2 mRNA (PMID 27188386)
- [NOG protein co-treated with Valproic Acid co-treated with dorsomorphin co-treated with 4-(5-benzo(1,3)dioxol-5-yl-4-pyridin-2-yl-1H-imidazol-2-yl)benzamide] results in increased expression of FOLR1 mRNA (PMID 27188386)
- [NOG protein co-treated with p-Chloromercuribenzoic Acid co-treated with dorsomorphin co-treated with 4-(5-benzo(1,3)dioxol-5-yl-4-pyridin-2-yl-1H-imidazol-2-yl)benzamide] results in increased expression of FOS mRNA (PMID 27188386)
- [NOG protein co-treated with entinostat co-treated with dorsomorphin co-treated with 4-(5-benzo(1,3)dioxol-5-yl-4-pyridin-2-yl-1H-imidazol-2-yl)benzamide] results in increased expression of FOSL1 mRNA (PMID 27188386)
- [NOG protein co-treated with mercuric bromide co-treated with dorsomorphin co-treated with 4-(5-benzo(1,3)dioxol-5-yl-4-pyridin-2-yl-1H-imidazol-2-yl)benzamide] results in increased expression of FOSL1 mRNA (PMID 27188386)
- [NOG protein co-treated with p-Chloromercuribenzoic Acid co-treated with dorsomorphin co-treated with 4-(5-benzo(1,3)dioxol-5-yl-4-pyridin-2-yl-1H-imidazol-2-yl)benzamide] results in increased expression of FOSL1 mRNA (PMID 27188386)
- [NOG protein co-treated with Phenylmercuric Acetate co-treated with dorsomorphin co-treated with 4-(5-benzo(1,3)dioxol-5-yl-4-pyridin-2-yl-1H-imidazol-2-yl)benzamide] results in increased expression of FOSL1 mRNA (PMID 27188386)
- [NOG protein co-treated with mercuric bromide co-treated with dorsomorphin co-treated with 4-(5-benzo(1,3)dioxol-5-yl-4-pyridin-2-yl-1H-imidazol-2-yl)benzamide] results in increased expression of FOSL2 mRNA (PMID 27188386)
- [NOG protein co-treated with p-Chloromercuribenzoic Acid co-treated with dorsomorphin co-treated with 4-(5-benzo(1,3)dioxol-5-yl-4-pyridin-2-yl-1H-imidazol-2-yl)benzamide] results in increased expression of FOSL2 mRNA (PMID 27188386)
- [NOG protein co-treated with Phenylmercuric Acetate co-treated with dorsomorphin co-treated with 4-(5-benzo(1,3)dioxol-5-yl-4-pyridin-2-yl-1H-imidazol-2-yl)benzamide] results in increased expression of FOSL2 mRNA (PMID 27188386)
- [NOG protein co-treated with Vorinostat co-treated with dorsomorphin co-treated with 4-(5-benzo(1,3)dioxol-5-yl-4-pyridin-2-yl-1H-imidazol-2-yl)benzamide] results in decreased expression of FOSL2 mRNA (PMID 27188386)
- [4-(5-benzo(1,3)dioxol-5-yl-4-pyridin-2-yl-1H-imidazol-2-yl)benzamide co-treated with Tretinoin] inhibits the reaction [Chir 99021 results in increased expression of FOXA1 mRNA] (PMID 31711903)
- 4-(5-benzo(1,3)dioxol-5-yl-4-pyridin-2-yl-1H-imidazol-2-yl)benzamide inhibits the reaction [Chir 99021 results in increased expression of FOXA1 mRNA] (PMID 31711903)
- [NOG protein co-treated with Phenylmercuric Acetate co-treated with dorsomorphin co-treated with 4-(5-benzo(1,3)dioxol-5-yl-4-pyridin-2-yl-1H-imidazol-2-yl)benzamide] results in increased expression of FOXA2 mRNA (PMID 27188386)
- [NOG protein co-treated with mercuric bromide co-treated with dorsomorphin co-treated with 4-(5-benzo(1,3)dioxol-5-yl-4-pyridin-2-yl-1H-imidazol-2-yl)benzamide] results in increased expression of FOXC1 mRNA (PMID 27188386)
- [NOG protein co-treated with Panobinostat co-treated with dorsomorphin co-treated with 4-(5-benzo(1,3)dioxol-5-yl-4-pyridin-2-yl-1H-imidazol-2-yl)benzamide] results in increased expression of FOXC1 mRNA (PMID 27188386)
- [NOG protein co-treated with p-Chloromercuribenzoic Acid co-treated with dorsomorphin co-treated with 4-(5-benzo(1,3)dioxol-5-yl-4-pyridin-2-yl-1H-imidazol-2-yl)benzamide] results in increased expression of FOXC1 mRNA (PMID 27188386)
- [NOG protein co-treated with trichostatin A co-treated with dorsomorphin co-treated with 4-(5-benzo(1,3)dioxol-5-yl-4-pyridin-2-yl-1H-imidazol-2-yl)benzamide] results in increased expression of FOXC1 mRNA (PMID 27188386)
- [NOG protein co-treated with Valproic Acid co-treated with dorsomorphin co-treated with 4-(5-benzo(1,3)dioxol-5-yl-4-pyridin-2-yl-1H-imidazol-2-yl)benzamide] results in increased expression of FOXC1 mRNA (PMID 27188386)
- [NOG protein co-treated with Vorinostat co-treated with dorsomorphin co-treated with 4-(5-benzo(1,3)dioxol-5-yl-4-pyridin-2-yl-1H-imidazol-2-yl)benzamide] results in increased expression of FOXC1 mRNA (PMID 27188386)
- [Chir 99021 co-treated with 4-(5-benzo(1,3)dioxol-5-yl-4-pyridin-2-yl-1H-imidazol-2-yl)benzamide] results in increased expression of FOXC2 mRNA (PMID 31711903)
- [NOG protein co-treated with mercuric bromide co-treated with dorsomorphin co-treated with 4-(5-benzo(1,3)dioxol-5-yl-4-pyridin-2-yl-1H-imidazol-2-yl)benzamide] results in increased expression of FOXC2 mRNA (PMID 27188386)
- [NOG protein co-treated with Panobinostat co-treated with dorsomorphin co-treated with 4-(5-benzo(1,3)dioxol-5-yl-4-pyridin-2-yl-1H-imidazol-2-yl)benzamide] results in increased expression of FOXC2 mRNA (PMID 27188386)
- [NOG protein co-treated with Phenylmercuric Acetate co-treated with dorsomorphin co-treated with 4-(5-benzo(1,3)dioxol-5-yl-4-pyridin-2-yl-1H-imidazol-2-yl)benzamide] results in increased expression of FOXC2 mRNA (PMID 27188386)
- [NOG protein co-treated with trichostatin A co-treated with dorsomorphin co-treated with 4-(5-benzo(1,3)dioxol-5-yl-4-pyridin-2-yl-1H-imidazol-2-yl)benzamide] results in increased expression of FOXC2 mRNA (PMID 27188386)
- Tretinoin inhibits the reaction [[Chir 99021 co-treated with 4-(5-benzo(1,3)dioxol-5-yl-4-pyridin-2-yl-1H-imidazol-2-yl)benzamide] results in increased expression of FOXC2 mRNA] (PMID 31711903)
- [NOG protein co-treated with belinostat co-treated with dorsomorphin co-treated with 4-(5-benzo(1,3)dioxol-5-yl-4-pyridin-2-yl-1H-imidazol-2-yl)benzamide] results in increased expression of FOXD3 mRNA (PMID 27188386)
- [NOG protein co-treated with entinostat co-treated with dorsomorphin co-treated with 4-(5-benzo(1,3)dioxol-5-yl-4-pyridin-2-yl-1H-imidazol-2-yl)benzamide] results in increased expression of FOXD3 mRNA (PMID 27188386)
- [NOG protein co-treated with Panobinostat co-treated with dorsomorphin co-treated with 4-(5-benzo(1,3)dioxol-5-yl-4-pyridin-2-yl-1H-imidazol-2-yl)benzamide] results in increased expression of FOXD3 mRNA (PMID 27188386)
- [NOG protein co-treated with trichostatin A co-treated with dorsomorphin co-treated with 4-(5-benzo(1,3)dioxol-5-yl-4-pyridin-2-yl-1H-imidazol-2-yl)benzamide] results in increased expression of FOXD3 mRNA (PMID 27188386)
- [NOG protein co-treated with Valproic Acid co-treated with dorsomorphin co-treated with 4-(5-benzo(1,3)dioxol-5-yl-4-pyridin-2-yl-1H-imidazol-2-yl)benzamide] results in increased expression of FOXD3 mRNA (PMID 27188386)
- [NOG protein co-treated with Vorinostat co-treated with dorsomorphin co-treated with 4-(5-benzo(1,3)dioxol-5-yl-4-pyridin-2-yl-1H-imidazol-2-yl)benzamide] results in increased expression of FOXD3 mRNA (PMID 27188386)
- [NOG protein co-treated with Phenylmercuric Acetate co-treated with dorsomorphin co-treated with 4-(5-benzo(1,3)dioxol-5-yl-4-pyridin-2-yl-1H-imidazol-2-yl)benzamide] results in decreased expression of FOXG1 mRNA (PMID 27188386)
- [NOG protein co-treated with Valproic Acid co-treated with dorsomorphin co-treated with 4-(5-benzo(1,3)dioxol-5-yl-4-pyridin-2-yl-1H-imidazol-2-yl)benzamide] results in decreased expression of FOXG1 mRNA (PMID 27188386)
- [NOG protein co-treated with belinostat co-treated with dorsomorphin co-treated with 4-(5-benzo(1,3)dioxol-5-yl-4-pyridin-2-yl-1H-imidazol-2-yl)benzamide] results in increased expression of FOXH1 mRNA (PMID 27188386)
- [NOG protein co-treated with entinostat co-treated with dorsomorphin co-treated with 4-(5-benzo(1,3)dioxol-5-yl-4-pyridin-2-yl-1H-imidazol-2-yl)benzamide] results in increased expression of FOXH1 mRNA (PMID 27188386)
- [NOG protein co-treated with Panobinostat co-treated with dorsomorphin co-treated with 4-(5-benzo(1,3)dioxol-5-yl-4-pyridin-2-yl-1H-imidazol-2-yl)benzamide] results in increased expression of FOXH1 mRNA (PMID 27188386)
- [NOG protein co-treated with Phenylmercuric Acetate co-treated with dorsomorphin co-treated with 4-(5-benzo(1,3)dioxol-5-yl-4-pyridin-2-yl-1H-imidazol-2-yl)benzamide] results in decreased expression of FOXH1 mRNA (PMID 27188386)
- [NOG protein co-treated with trichostatin A co-treated with dorsomorphin co-treated with 4-(5-benzo(1,3)dioxol-5-yl-4-pyridin-2-yl-1H-imidazol-2-yl)benzamide] results in increased expression of FOXH1 mRNA (PMID 27188386)
- [NOG protein co-treated with entinostat co-treated with dorsomorphin co-treated with 4-(5-benzo(1,3)dioxol-5-yl-4-pyridin-2-yl-1H-imidazol-2-yl)benzamide] results in increased expression of FOXJ1 mRNA (PMID 27188386)
- [NOG protein co-treated with trichostatin A co-treated with dorsomorphin co-treated with 4-(5-benzo(1,3)dioxol-5-yl-4-pyridin-2-yl-1H-imidazol-2-yl)benzamide] results in decreased expression of FOXK1 mRNA (PMID 27188386)
- [NOG protein co-treated with Valproic Acid co-treated with dorsomorphin co-treated with 4-(5-benzo(1,3)dioxol-5-yl-4-pyridin-2-yl-1H-imidazol-2-yl)benzamide] results in decreased expression of FOXK1 mRNA (PMID 27188386)
- [NOG protein co-treated with mercuric bromide co-treated with dorsomorphin co-treated with 4-(5-benzo(1,3)dioxol-5-yl-4-pyridin-2-yl-1H-imidazol-2-yl)benzamide] results in increased expression of FOXL2 mRNA (PMID 27188386)
- [NOG protein co-treated with Phenylmercuric Acetate co-treated with dorsomorphin co-treated with 4-(5-benzo(1,3)dioxol-5-yl-4-pyridin-2-yl-1H-imidazol-2-yl)benzamide] results in increased expression of FOXL2 mRNA (PMID 27188386)
- [NOG protein co-treated with belinostat co-treated with dorsomorphin co-treated with 4-(5-benzo(1,3)dioxol-5-yl-4-pyridin-2-yl-1H-imidazol-2-yl)benzamide] results in increased expression of FOXO1 mRNA (PMID 27188386)
- [NOG protein co-treated with entinostat co-treated with dorsomorphin co-treated with 4-(5-benzo(1,3)dioxol-5-yl-4-pyridin-2-yl-1H-imidazol-2-yl)benzamide] results in increased expression of FOXO1 mRNA (PMID 27188386)
- [NOG protein co-treated with Panobinostat co-treated with dorsomorphin co-treated with 4-(5-benzo(1,3)dioxol-5-yl-4-pyridin-2-yl-1H-imidazol-2-yl)benzamide] results in increased expression of FOXO1 mRNA (PMID 27188386)
- [NOG protein co-treated with Phenylmercuric Acetate co-treated with dorsomorphin co-treated with 4-(5-benzo(1,3)dioxol-5-yl-4-pyridin-2-yl-1H-imidazol-2-yl)benzamide] results in increased expression of FOXO1 mRNA (PMID 27188386)
- [NOG protein co-treated with trichostatin A co-treated with dorsomorphin co-treated with 4-(5-benzo(1,3)dioxol-5-yl-4-pyridin-2-yl-1H-imidazol-2-yl)benzamide] results in increased expression of FOXO1 mRNA (PMID 27188386)
- [NOG protein co-treated with Valproic Acid co-treated with dorsomorphin co-treated with 4-(5-benzo(1,3)dioxol-5-yl-4-pyridin-2-yl-1H-imidazol-2-yl)benzamide] results in increased expression of FOXO1 mRNA (PMID 27188386)
- [NOG protein co-treated with Phenylmercuric Acetate co-treated with dorsomorphin co-treated with 4-(5-benzo(1,3)dioxol-5-yl-4-pyridin-2-yl-1H-imidazol-2-yl)benzamide] results in decreased expression of FOXO6 mRNA (PMID 27188386)
- [NOG protein co-treated with Phenylmercuric Acetate co-treated with dorsomorphin co-treated with 4-(5-benzo(1,3)dioxol-5-yl-4-pyridin-2-yl-1H-imidazol-2-yl)benzamide] results in increased expression of FOXP1 mRNA (PMID 27188386)
- [NOG protein co-treated with Phenylmercuric Acetate co-treated with dorsomorphin co-treated with 4-(5-benzo(1,3)dioxol-5-yl-4-pyridin-2-yl-1H-imidazol-2-yl)benzamide] results in increased expression of FOXP2 mRNA (PMID 27188386)
- [NOG protein co-treated with Valproic Acid co-treated with dorsomorphin co-treated with 4-(5-benzo(1,3)dioxol-5-yl-4-pyridin-2-yl-1H-imidazol-2-yl)benzamide] results in increased expression of FOXP2 mRNA (PMID 27188386)
- [NOG protein co-treated with Valproic Acid co-treated with dorsomorphin co-treated with 4-(5-benzo(1,3)dioxol-5-yl-4-pyridin-2-yl-1H-imidazol-2-yl)benzamide] results in increased expression of FOXQ1 mRNA (PMID 27188386)
- [NOG protein co-treated with entinostat co-treated with dorsomorphin co-treated with 4-(5-benzo(1,3)dioxol-5-yl-4-pyridin-2-yl-1H-imidazol-2-yl)benzamide] results in increased expression of FOXRED2 mRNA (PMID 27188386)
- [NOG protein co-treated with Valproic Acid co-treated with dorsomorphin co-treated with 4-(5-benzo(1,3)dioxol-5-yl-4-pyridin-2-yl-1H-imidazol-2-yl)benzamide] results in increased expression of FPGT mRNA (PMID 27188386)
- [NOG protein co-treated with Thimerosal co-treated with dorsomorphin co-treated with 4-(5-benzo(1,3)dioxol-5-yl-4-pyridin-2-yl-1H-imidazol-2-yl)benzamide] results in increased expression of FRA10AC1 mRNA (PMID 27188386)
- [NOG protein co-treated with Phenylmercuric Acetate co-treated with dorsomorphin co-treated with 4-(5-benzo(1,3)dioxol-5-yl-4-pyridin-2-yl-1H-imidazol-2-yl)benzamide] results in increased expression of FRAS1 mRNA (PMID 27188386)
- [NOG protein co-treated with trichostatin A co-treated with dorsomorphin co-treated with 4-(5-benzo(1,3)dioxol-5-yl-4-pyridin-2-yl-1H-imidazol-2-yl)benzamide] results in increased expression of FRAS1 mRNA (PMID 27188386)
- [NOG protein co-treated with Valproic Acid co-treated with dorsomorphin co-treated with 4-(5-benzo(1,3)dioxol-5-yl-4-pyridin-2-yl-1H-imidazol-2-yl)benzamide] results in increased expression of FRAS1 mRNA (PMID 27188386)
- [NOG protein co-treated with Phenylmercuric Acetate co-treated with dorsomorphin co-treated with 4-(5-benzo(1,3)dioxol-5-yl-4-pyridin-2-yl-1H-imidazol-2-yl)benzamide] results in decreased expression of FRAT1 mRNA (PMID 27188386)
- [NOG protein co-treated with entinostat co-treated with dorsomorphin co-treated with 4-(5-benzo(1,3)dioxol-5-yl-4-pyridin-2-yl-1H-imidazol-2-yl)benzamide] results in increased expression of FRAT2 mRNA (PMID 27188386)
- [NOG protein co-treated with mercuric bromide co-treated with dorsomorphin co-treated with 4-(5-benzo(1,3)dioxol-5-yl-4-pyridin-2-yl-1H-imidazol-2-yl)benzamide] results in increased expression of FREM1 mRNA (PMID 27188386)
- [NOG protein co-treated with Panobinostat co-treated with dorsomorphin co-treated with 4-(5-benzo(1,3)dioxol-5-yl-4-pyridin-2-yl-1H-imidazol-2-yl)benzamide] results in increased expression of FREM1 mRNA (PMID 27188386)
- [NOG protein co-treated with Phenylmercuric Acetate co-treated with dorsomorphin co-treated with 4-(5-benzo(1,3)dioxol-5-yl-4-pyridin-2-yl-1H-imidazol-2-yl)benzamide] results in increased expression of FREM1 mRNA (PMID 27188386)
- [NOG protein co-treated with trichostatin A co-treated with dorsomorphin co-treated with 4-(5-benzo(1,3)dioxol-5-yl-4-pyridin-2-yl-1H-imidazol-2-yl)benzamide] results in increased expression of FREM1 mRNA (PMID 27188386)
- [NOG protein co-treated with Valproic Acid co-treated with dorsomorphin co-treated with 4-(5-benzo(1,3)dioxol-5-yl-4-pyridin-2-yl-1H-imidazol-2-yl)benzamide] results in increased expression of FREM1 mRNA (PMID 27188386)
- [NOG protein co-treated with trichostatin A co-treated with dorsomorphin co-treated with 4-(5-benzo(1,3)dioxol-5-yl-4-pyridin-2-yl-1H-imidazol-2-yl)benzamide] results in increased expression of FREM2 mRNA (PMID 27188386)
- [NOG protein co-treated with Valproic Acid co-treated with dorsomorphin co-treated with 4-(5-benzo(1,3)dioxol-5-yl-4-pyridin-2-yl-1H-imidazol-2-yl)benzamide] results in increased expression of FREM2 mRNA (PMID 27188386)
- [NOG protein co-treated with mercuric bromide co-treated with dorsomorphin co-treated with 4-(5-benzo(1,3)dioxol-5-yl-4-pyridin-2-yl-1H-imidazol-2-yl)benzamide] results in decreased expression of FRMD3 mRNA (PMID 27188386)
- [NOG protein co-treated with p-Chloromercuribenzoic Acid co-treated with dorsomorphin co-treated with 4-(5-benzo(1,3)dioxol-5-yl-4-pyridin-2-yl-1H-imidazol-2-yl)benzamide] results in decreased expression of FRMD3 mRNA (PMID 27188386)
- [NOG protein co-treated with Phenylmercuric Acetate co-treated with dorsomorphin co-treated with 4-(5-benzo(1,3)dioxol-5-yl-4-pyridin-2-yl-1H-imidazol-2-yl)benzamide] results in decreased expression of FRMD3 mRNA (PMID 27188386)
- [NOG protein co-treated with Valproic Acid co-treated with dorsomorphin co-treated with 4-(5-benzo(1,3)dioxol-5-yl-4-pyridin-2-yl-1H-imidazol-2-yl)benzamide] results in increased expression of FRMD3 mRNA (PMID 27188386)
- [NOG protein co-treated with Phenylmercuric Acetate co-treated with dorsomorphin co-treated with 4-(5-benzo(1,3)dioxol-5-yl-4-pyridin-2-yl-1H-imidazol-2-yl)benzamide] results in increased expression of FRMD4A mRNA (PMID 27188386)
- [NOG protein co-treated with Phenylmercuric Acetate co-treated with dorsomorphin co-treated with 4-(5-benzo(1,3)dioxol-5-yl-4-pyridin-2-yl-1H-imidazol-2-yl)benzamide] results in decreased expression of FRMD5 mRNA (PMID 27188386)
- [NOG protein co-treated with trichostatin A co-treated with dorsomorphin co-treated with 4-(5-benzo(1,3)dioxol-5-yl-4-pyridin-2-yl-1H-imidazol-2-yl)benzamide] results in decreased expression of FRMD5 mRNA (PMID 27188386)
- [NOG protein co-treated with Valproic Acid co-treated with dorsomorphin co-treated with 4-(5-benzo(1,3)dioxol-5-yl-4-pyridin-2-yl-1H-imidazol-2-yl)benzamide] results in decreased expression of FRMD5 mRNA (PMID 27188386)
- [NOG protein co-treated with Phenylmercuric Acetate co-treated with dorsomorphin co-treated with 4-(5-benzo(1,3)dioxol-5-yl-4-pyridin-2-yl-1H-imidazol-2-yl)benzamide] results in increased expression of FRMD6 mRNA (PMID 27188386)
- [NOG protein co-treated with belinostat co-treated with dorsomorphin co-treated with 4-(5-benzo(1,3)dioxol-5-yl-4-pyridin-2-yl-1H-imidazol-2-yl)benzamide] results in decreased expression of FRRS1L mRNA (PMID 27188386)
- [NOG protein co-treated with entinostat co-treated with dorsomorphin co-treated with 4-(5-benzo(1,3)dioxol-5-yl-4-pyridin-2-yl-1H-imidazol-2-yl)benzamide] results in decreased expression of FRRS1L mRNA (PMID 27188386)
- [NOG protein co-treated with Panobinostat co-treated with dorsomorphin co-treated with 4-(5-benzo(1,3)dioxol-5-yl-4-pyridin-2-yl-1H-imidazol-2-yl)benzamide] results in decreased expression of FRRS1L mRNA (PMID 27188386)
- [NOG protein co-treated with Phenylmercuric Acetate co-treated with dorsomorphin co-treated with 4-(5-benzo(1,3)dioxol-5-yl-4-pyridin-2-yl-1H-imidazol-2-yl)benzamide] results in decreased expression of FRRS1L mRNA (PMID 27188386)
- [NOG protein co-treated with entinostat co-treated with dorsomorphin co-treated with 4-(5-benzo(1,3)dioxol-5-yl-4-pyridin-2-yl-1H-imidazol-2-yl)benzamide] results in decreased expression of FRY mRNA (PMID 27188386)
- [NOG protein co-treated with methylmercuric chloride co-treated with dorsomorphin co-treated with 4-(5-benzo(1,3)dioxol-5-yl-4-pyridin-2-yl-1H-imidazol-2-yl)benzamide] results in increased expression of FRY mRNA (PMID 27188386)
- [NOG protein co-treated with trichostatin A co-treated with dorsomorphin co-treated with 4-(5-benzo(1,3)dioxol-5-yl-4-pyridin-2-yl-1H-imidazol-2-yl)benzamide] results in decreased expression of FRY mRNA (PMID 27188386)
- [NOG protein co-treated with Vorinostat co-treated with dorsomorphin co-treated with 4-(5-benzo(1,3)dioxol-5-yl-4-pyridin-2-yl-1H-imidazol-2-yl)benzamide] results in decreased expression of FRY mRNA (PMID 27188386)
- [NOG protein co-treated with mercuric bromide co-treated with dorsomorphin co-treated with 4-(5-benzo(1,3)dioxol-5-yl-4-pyridin-2-yl-1H-imidazol-2-yl)benzamide] results in decreased expression of FRZB mRNA (PMID 27188386)
- [NOG protein co-treated with Panobinostat co-treated with dorsomorphin co-treated with 4-(5-benzo(1,3)dioxol-5-yl-4-pyridin-2-yl-1H-imidazol-2-yl)benzamide] results in decreased expression of FRZB mRNA (PMID 27188386)
- [NOG protein co-treated with p-Chloromercuribenzoic Acid co-treated with dorsomorphin co-treated with 4-(5-benzo(1,3)dioxol-5-yl-4-pyridin-2-yl-1H-imidazol-2-yl)benzamide] results in decreased expression of FRZB mRNA (PMID 27188386)
- [NOG protein co-treated with Phenylmercuric Acetate co-treated with dorsomorphin co-treated with 4-(5-benzo(1,3)dioxol-5-yl-4-pyridin-2-yl-1H-imidazol-2-yl)benzamide] results in decreased expression of FRZB mRNA (PMID 27188386)
- [NOG protein co-treated with trichostatin A co-treated with dorsomorphin co-treated with 4-(5-benzo(1,3)dioxol-5-yl-4-pyridin-2-yl-1H-imidazol-2-yl)benzamide] results in decreased expression of FRZB mRNA (PMID 27188386)
- [NOG protein co-treated with Valproic Acid co-treated with dorsomorphin co-treated with 4-(5-benzo(1,3)dioxol-5-yl-4-pyridin-2-yl-1H-imidazol-2-yl)benzamide] results in decreased expression of FRZB mRNA (PMID 27188386)
- [NOG protein co-treated with entinostat co-treated with dorsomorphin co-treated with 4-(5-benzo(1,3)dioxol-5-yl-4-pyridin-2-yl-1H-imidazol-2-yl)benzamide] results in decreased expression of FSD1L mRNA (PMID 27188386)
- [NOG protein co-treated with Phenylmercuric Acetate co-treated with dorsomorphin co-treated with 4-(5-benzo(1,3)dioxol-5-yl-4-pyridin-2-yl-1H-imidazol-2-yl)benzamide] results in decreased expression of FSD1L mRNA (PMID 27188386)
- [NOG protein co-treated with trichostatin A co-treated with dorsomorphin co-treated with 4-(5-benzo(1,3)dioxol-5-yl-4-pyridin-2-yl-1H-imidazol-2-yl)benzamide] results in decreased expression of FSD1L mRNA (PMID 27188386)
- [NOG protein co-treated with Valproic Acid co-treated with dorsomorphin co-treated with 4-(5-benzo(1,3)dioxol-5-yl-4-pyridin-2-yl-1H-imidazol-2-yl)benzamide] results in decreased expression of FSD1L mRNA (PMID 27188386)
- [4-(5-benzo(1,3)dioxol-5-yl-4-pyridin-2-yl-1H-imidazol-2-yl)benzamide results in decreased activity of [SMAD2 protein co-treated with SMAD3 protein]] inhibits the reaction [FSHB protein results in increased chemical synthesis of Hyaluronic Acid] (PMID 21520325)
- [4-(5-benzo(1,3)dioxol-5-yl-4-pyridin-2-yl-1H-imidazol-2-yl)benzamide results in decreased activity of [SMAD2 protein co-treated with SMAD3 protein]] inhibits the reaction [FSHB protein results in increased expression of HAS2 mRNA] (PMID 21520325)
